(+)-trans-ABA aldehyde (cpd24335) in ModelSEED biochemistry

formula C15H20O3, charge 0, mass 248.0; SMILES CC1=CC(=O)CC(C)(C)[C@@]1(O)/C=C/C(C)=C/C=O; InChIKey RIKWDZWVHUIUAM-SQGBXOFWSA-N

Synonyms: (+)-trans-abscisic acid aldehyde; (+)-trans-abscisic aldehyde; (2E,4E)-(+)-abscisic aldehyde; (2E,4E)-5-[(1S)-1-hydroxy-2,6,6-trimethyl-4-oxocyclohex-2-en-1-yl]-3-methylpenta-2,4-dienal; (E,E)-(+)-abscisic aldehyde; (E,E)-abscisic aldehyde; 2-trans,4-trans-(+)-abscisic aldehyde; 2-trans-(+)-abscisic aldehyde

MetaCyc CPD-14385; ChEBI 91130

Formed in:
- O2 + Reduced flavin + trans-ABA alcohol <=> 2 H2O + H+ + Flavin + (+)-trans-ABA aldehyde (rxn44726)
- NAD + 2-trans,4-trans-xanthoxin <=> NADH + H+ + (+)-trans-ABA aldehyde (rxn52788)
Consumed in:
- O2 + Reduced flavin + (+)-trans-ABA aldehyde <=> H2O + 2 H+ + Flavin + 2-trans-ABA (rxn42804)